Interaction networks for the six primary colour‐coded modules were constructed to resolve the regulatory architecture
Dynamic Transcriptomic Profiling of Mouse Endometrium Across the Estrous Cycle Reveals Phase‐Specific Regulatory Networks Underlying Cyclic Remodelling. Xinyan Wang, et al. J Cell Mol Med. 2026 Jun;30(12). PMC13309392, F5

Interaction networks for the six primary colour‐coded modules were constructed to resolve the regulatory architecture. (A) PRO‐related firebrick4 module interaction network gene map and the regulated signalling pathway display in the enrichment analysis results (Ribosome). (B) DI‐related lavenderblush2 module interaction network gene map and the regulated signalling pathway display in the enrichment analysis results (NK cell mediated cytotoxicity). (C) E‐indianred2 module interaction network gene map and the regulated signalling pathway display in the enrichment analysis results (Immune system). (D) MET‐related antiquewhite1 module interaction network gene map and the regulated signalling pathway display in the enrichment analysis results (Notch signalling pathway, Want signalling pathway). (E) E‐related lavenderblush1 module interaction network gene map and the regulated signalling pathway display in the enrichment analysis results (Oestrogen signalling). (F) E&DI‐related darkseagreen2 module interaction network gene map and the regulated signalling pathway display in the enrichment analysis results (Oestrogen signalling, Oxidative phosphorylation)

Possible Homo sapiens genes, matched automatically to the figure's text: ESD, MTFMT, RPL22, RPS12, RPS5, ZBED5, TES, MAMSTR, RPS16, RUNX3, RPS20, RPS23, RP9, CD7, CAPN11, RPS13, RPS19, RPS7, CEP162, LBH, RPS25, HIP1, SHC2, BRCA1, HRAS, HDAC8, NRCAM, CREBBP, HDAC5, CDK7, TAF7, AKT1, MNAT1, HDAC6, TBP, HDAC3, PRKACA, TAF13, CHUK, TAF5, POLR2E, TAF12, EP300, COX7A1, TYROBP
Possible Mus musculus genes, matched automatically to the figure's text: Esd, Mtfmt, di, Cd244a, Rpl22, Rps12, Rps18-ps5, Rps5, Tes, Mamstr, Rps16, Runx3, Rps20, Rps23, Rp9, Cd7, rol, Capn11, Rps13, Rps19, Rps7, Cep162, Lbh, Rps25, Hip1, Shc2, Brca1, Hras, Hdac8, Mapk1, Nrcam, Crebbp, Hdac5, Mapk14, Cdk7, Taf7, Akt1, Mnat1, Tbp, Hdac3, Prkaca, Taf13, Chuk, Taf5, Polr2e, Taf12, Ep300, Cox7a1, Tyrobp
